Automatic matches of the figure's words to Homo sapiens gene names (unchecked): MYC, MTOR, SLC1A5, SMS, SDS, JUN, BRAF, CAD, GLS

Caption: Ammonium metabolic reprogram axis in PCa. In the tumor microenvironment, hypoxia activates HIF-2α, which upregulates MYC and subsequently enhances mTORC2 signaling to promote expression of SLC transporters. This leads to increased uptake of glucose and amino acids such as glutamine. Glutamine is converted to glutamate by GLS, supporting biosynthesis of lipids, nucleotides, and glutathione. Concurrently, the ornithine–arginine–methionine pathway drives polyamine synthesis via ODC and SAMDC, regulated by MYC, JUN, and BRAF. The urea cycle mitigates ammonia toxicity. Oncogene activation disrupts these interconnected metabolic networks, sustaining tumor growth. HIF, hypoxia inducible factor; GLS, glutaminase; CTP, cytidine triphosphate; CAD, Caspase-activated deoxyribonulease; ACNT, aconitase; ODC, ornithine decarboxylase; ARG, arginase; ADC, arginine decarboxylase; SMS, spermine synthase; SDS, spermidine synthase
Paper: Ammonium metabolism rewiring in the prostate cancer microenvironment: Mechanisms and clinical prospects. Zihao Ye, et al. Front Oncol. 2025;15(NA). PMC12571628, F2
Pathway figure: Ammonium metabolic reprogram axis in PCa
